JNK-dependent gene regulatory circuitry governs mesenchymal fate.
JNK-dependent gene regulatory circuitry governs mesenchymal fate. Sanjeeb Kumar Sahu, et al. EMBO J. 2015 Aug 13;34(16):2162-2181. PMC4557668, F8

Model showing distinct gene regulatory function of JNK signaling during EMTOnset of EMT crucially relies on Smad-mediated (Valcourt et al, ; Xu et al, ) transcriptional changes, and as cells advance through the mesenchymal fate, JNK pathway progressively becomes critical in gene regulation. We identified a set of transcription factors (Prkrir, Etv6, Srf, Hoxb9, Tsc22d1, Tcf12, Nr1h4, Zeb1, Pcbp4, Nfil3) that are induced by JNK signaling and function in progression and/or maintenance of the mesenchymal state. Furthermore, JNK activity also represses another set of factors (Meox2, Hnf4a, Sfpi1, Lmo7, Cdx2) that promote an epithelial phenotype. Among these JNK-regulated factors, in addition to the factors known to regulate EMT and carcinogenesis [Etv6 (Tognon et al, ), Srf (Bae et al, ), Hoxb9 (Hayashida et al, ), Tcf12 (Lee et al, ), Zeb1 (Burk et al, ; Sanchez-Tillo et al, ), Meox2 (Valcourt et al, ), Hnf4a (Santangelo et al, ), Sfpi1 (Walter et al, ; Rosenbauer et al, ), Lmo7 (Tanaka-Okamoto et al, ) and Cdx2 (Gross et al, )], we also identified five novel transcription factors that are crucial for progression and/or maintenance of EMT (Nfil3, Nr1h4, Tsc22d1, Pcbp4, and Prkrir).

Automatic matches of the figure's words to Homo sapiens gene names (unchecked): SRF, HOXB9, ETV6, MEOX2, CDX2, HNF4A, LMO7, TSC22D1, TCF12, ZEB1, NFIL3, NR1H4, PCBP4
Automatic matches of the figure's words to Mus musculus gene names (unchecked): Srf, Hoxb9, Etv6, Meox2, Cdx2, Hnf4a, Lmo7, Tsc22d1, Tcf12, Zeb1, Nfil3, Nr1h4, Pcbp4
